Curated chemical-gene interactions, Comparative Toxicogenomics Database
Organism: Mus musculus

Interactions in context:
- the compound inhibits the reaction [Ethanol results in increased activity of MPO protein] (PMID 27545833)
- the compound inhibits the reaction [Ethanol results in increased expression of TNF protein] (PMID 27545833)

Effects on cell and tissue processes:
- the compound inhibits the reaction [Ethanol results in decreased glutathione biosynthetic process], in Stomach (PMID 27545833)

Compound: 1,3,5,6-tetrahydroxyxanthone (MeSH C528657)
